Organism: Homo sapiens

Receptors in cell-cell communication lists:
DRD1 (Dopamine receptor D1): listed by HPMR (via LIANA)
DRD2 (Dopamine receptor D2): listed by HPMR (via LIANA)
DRD3 (Dopamine receptor D3): listed by HPMR (via LIANA)
DRD4 (Dopamine receptor D4): listed by HPMR (via LIANA)
DRD5 (Dopamine receptor D5): listed by HPMR (via LIANA)

Ligand: TH
Protein name: Tyrosine 3-monooxygenase